Curated chemical-gene interactions, Comparative Toxicogenomics Database
Organism: Locusta migratoria

Interactions in context:
- GFZF protein results in increased metabolism of the compound (PMID 23505503)
- GSTD1 protein results in increased metabolism of the compound (PMID 23505503)
- GSTS5 protein results in increased metabolism of the compound (PMID 23505503)
- GSTT1 protein results in increased metabolism of the compound (PMID 23505503)

Compound: Dinitrochlorobenzene (MeSH D004137)
